# Uridine 5'-monophosphate synthase (gene UMPS, UniProt P11172, HMDBP01045, locus 3q13); also called OMPdecase, OPRTase, Orotate phosphoribosyltransferase, Orotidine 5'-phosphate decarboxylase, UMP synthase

Organism: Homo sapiens
Type: enzyme
EC: 2.4.2.10, 4.1.1.23
General function: Involved in catalytic activity
Domains: Pribosyltran (PF00156), OMPdecase (PF00215)

## Reactions
reaction R01870 (experimental data)
reaction R00965 (experimental data)
reaction R08231 (experimental data)

## Pathways
Drug metabolism - other enzymes (map00983); Pyrimidine metabolism (map00240); UMP biosynthesis via de novo pathway

## Associated metabolites
Thiosulfate; Orotic acid; Orotidylic acid; Pyrophosphate; Phosphoribosyl pyrophosphate; Uridine 5'-monophosphate; Carbon dioxide; Fluorouracil; 5-Fluorouridine monophosphate

## Gene Ontology
Biological process: 'de novo' UMP biosynthetic process; pyrimidine nucleobase metabolic process; UMP biosynthetic process; 'de novo' pyrimidine nucleobase biosynthetic process
Cellular component: cytosol; nucleus
Function: orotidine-5'-phosphate decarboxylase activity; orotate phosphoribosyltransferase activity; transferase activity, transferring pentosyl groups; transferase activity, transferring glycosyl groups; carboxy-lyase activity; catalytic activity; carbon-carbon lyase activity; lyase activity; transferase activity
Molecular function: orotidine-5'-phosphate decarboxylase activity; orotate phosphoribosyltransferase activity
Process: nucleotide metabolic process; nucleoside phosphate metabolic process; nucleobase, nucleoside and nucleotide metabolic process; nucleobase, nucleoside, nucleotide and nucleic acid metabolic process; cellular nitrogen compound metabolic process; nitrogen compound metabolic process; metabolic process; cellular metabolic process; pyrimidine nucleotide metabolic process; pyrimidine ribonucleoside monophosphate biosynthetic process; ump biosynthetic process; 'de novo' pyrimidine base biosynthetic process; pyrimidine base biosynthetic process; nucleoside metabolic process; pyrimidine base metabolic process; nucleobase metabolic process; cellular aromatic compound metabolic process; pyrimidine nucleotide biosynthetic process; pyrimidine nucleoside monophosphate biosynthetic process; 'de novo' ump biosynthetic process

## References
PMID 15489334, PMID 19608861, PMID 18669648, PMID 19413330, PMID 18083107, PMID 17974005, PMID 3279416, PMID 2624233, PMID 9042911, PMID 18184586